role of GATA4 in aortic valve development
GO-CAM causal activity model. Organism: Homo sapiens.
Gene products: GATA4, NKX2-5, NOS3, NPPA

Steps, upstream to downstream:
1. DNA-binding transcription activator activity, RNA polymerase II-specific, enabled by GATA4 [PMID 29325903]
   input: NPPA [PMID 29325903]
   occurs in: nucleus [PMID 24000169]
   part of: positive regulation of transcription by RNA polymerase II (part of aortic valve morphogenesis; occurs in nucleus; input NPPA) [PMID 29325903]
   indirectly positively regulates (+) step 2 (NPPA neuropeptide hormone activity)
2. neuropeptide hormone activity, enabled by NPPA [PMID 19646991]
   occurs in: extracellular region [GO_REF:0000033]
   part of: aortic valve morphogenesis [PMID 29325903]
3. DNA-binding transcription activator activity, RNA polymerase II-specific, enabled by GATA4 [PMID 29325903]
   input: NOS3 [PMID 29325903]
   occurs in: nucleus [PMID 24000169]
   part of: positive regulation of transcription by RNA polymerase II (part of aortic valve morphogenesis; occurs in nucleus; input NOS3) [PMID 29325903]
   indirectly positively regulates (+) step 5 (NOS3 nitric-oxide synthase activity) [PMID 29325903]
4. DNA-binding transcription activator activity, RNA polymerase II-specific, enabled by NKX2-5 [PMID 29325903]
   input: NOS3 [PMID 29325903]
   occurs in: nucleus [PMID 29325903]
   part of: positive regulation of transcription by RNA polymerase II (part of aortic valve morphogenesis; occurs in nucleus; input NOS3) [PMID 29325903]
   indirectly positively regulates (+) step 5 (NOS3 nitric-oxide synthase activity) [PMID 29325903]
5. nitric-oxide synthase activity, enabled by NOS3 [PMID 1378832]
   part of: aortic valve morphogenesis [GO_REF:0000024]